Relations of Homo sapiens glutathione disulfide(2-) in Recon X, through Pathway Commons
The pairs below are inferred automatically from reactions and complexes. Any citations are for those, not for the pair itself.

glutathione disulfide(2-) is produced from L-cystine [PMID 932033, 15189131]; dehydroascorbide(1-) [PMID 15970797, 16399380]; glutathionate(1-) [PMID 31912, 237878, 807573, 932033, 1569062, 2501828 and 29 more]; hydrogen peroxide [PMID 807573, 3457020, 3619451, 3693360, 8428933, 9639555 and 16 more].
glutathione disulfide(2-) is used to produce L-cystine [PMID 932033, 15189131]; glutathionate(1-) [PMID 31912, 237878, 932033, 947404, 3619451, 4380255 and 12 more]; hydrogen peroxide [PMID 3619451, 12427732, 15802613, 17015272, 17015273].
glutathione disulfide(2-) reacts with L-cysteine [PMID 932033, 15189131].